Pathway: S-adenosyl-L-methionine biosynthesis
Organism: Parabacteroides distasonis (strain ATCC 8503 / DSM 20701 / CIP 104284 / JCM 5825 / NCTC 11152)

Class: Amino-acid biosynthesis

Sub-pathway: S-adenosyl-L-methionine from L-methionine
Step 1 of 1: S-adenosylmethionine synthase, gene metK (BDI_2403), UniProt A6LEL4, EC 2.5.1.6
  L-methionine + ATP + H2O = S-adenosyl-L-methionine + phosphate + diphosphate [RHEA:21080]
  Cofactors: Mg(2+), K(+)
  Location: Cytoplasm
  Function: Catalyzes the formation of S-adenosylmethionine (AdoMet) from methionine and ATP. The overall synthetic reaction is composed of two sequential steps, AdoMet formation and the subsequent tripolyphosphate hydrolysis which occurs prior to release of AdoMet from the enzyme.
  Evidence for the pathway: by sequence model
